Pathway figure: LPA-LPAR1/3 GAi2–mediated activation of p130Cas in cell migration
Paper: LPA Stimulates the Phosphorylation of p130Cas via Gαi2 in Ovarian Cancer Cells. Jeremy D. Ward, et al. Genes Cancer. 2012 Sep;3(9-10):578-591. PMC3591094, F8
Text mining of the figure suggests these Homo sapiens genes: LPA, SRC, RHO

Caption: Schematic representation of LPA-LPAR1/3 Gαi2–mediated activation of p130Cas in cell migration. LPA stimulates the phosphorylation at Tyr-410 of p130Cas via Gαi2 in a Src-dependent pathway, and p130Cas is critically required for LPA-mediated invasive migration of ovarian cancer cells. The blue arrows indicate the results derived from previous studies (see text), whereas the black arrows indicate the results obtained from the present study. Taken together with the previous findings, it can be envisioned that LPA, through distinct LPA receptors, regulates the coordinated signaling of spatially and/or temporally compartmentalized Gαi2-p130Cas–mediated stimulation of Rac as well as Gα13-Rho-GEF–mediated activation of Rho to promote invasive migration of ovarian cancer cells.
